AQP3
Organism: Homo sapiens
Protein name: Aquaporin-3

Ligands in cell-cell communication lists:
Glycerol: listed by MEBOCOST; metabolite receptor; PMID 32213983